A lipid-related gene of Homo sapiens (LIPID MAPS Proteome Database).

EC Number: 1.3.1.94
Summary: The protein encoded by this gene belongs to the steroid 5-alpha reductase family, and polyprenol reductase subfamily. It is involved in the production of androgen 5-alpha-dihydrotestosterone (DHT) from testosterone, and maintenance of the androgen-androgen receptor activation pathway. This protein is also necessary for the conversion of polyprenol into dolichol, which is required for the synthesis of dolichol-linked monosaccharides and the oligosaccharide precursor used for N-linked glycosylation of proteins. Mutations in this gene are associated with congenital disorder of glycosylation type Iq. [provided by RefSeq, Mar 2011]
Catalytic Activity: A 3-oxo-5-alpha-steroid + NADP(+) = a 3-oxo- Delta(4)-steroid + NADPH.
Catalytic Activity: Ditrans,polycis-dolichol + NADP(+) = ditrans,polycis-polyprenol + NADPH.
Disease: Congenital disorder of glycosylation 1Q (CDG1Q) [MIM
Disease: Kahrizi syndrome (KHRZ) [MIM
Function: Plays a key role in early steps of protein N-linked glycosylation by being required for the conversion of polyprenol into dolichol. Dolichols are required for the synthesis of dolichol-linked monosaccharides and the oligosaccharide precursor used for N-glycosylation. Acts as a polyprenol reductase that promotes the reduction of the alpha-isoprene unit of polyprenols into dolichols in a NADP-dependent mechanism. Also able to convert testosterone (T) into 5-alpha-dihydrotestosterone (DHT).
Pathway: Protein modification; protein glycosylation.
Similarity: Belongs to the steroid 5-alpha reductase family. Polyprenol reductase subfamily.
Subcellular Location: Endoplasmic reticulum membrane ; Multi-pass membrane protein .
Tissue Specificity: Overexpressed in hormone-refractory prostate cancers (HRPC). Almost no or little expression in normal adult organs.
KEGG pathways: Steroid hormone biosynthesis
Reactome pathways: Androgen biosynthesis; Synthesis of Dolichyl-phosphate; Synthesis of substrates in N-glycan biosythesis
GO function: 3-oxo-5-alpha-steroid 4-dehydrogenase activity (IDA); cholestenone 5-alpha-reductase activity (IEA); oxidoreductase activity, acting on the CH-CH group of donors, NAD or NADP as acceptor (IDA)
GO process: androgen biosynthetic process (TAS); cellular protein metabolic process (TAS); dolichol-linked oligosaccharide biosynthetic process (IMP); dolichol metabolic process (IDA); dolichyl diphosphate biosynthetic process (TAS); polyprenol catabolic process (IDA); post-translational protein modification (TAS); protein N-linked glycosylation via asparagine (TAS); small molecule metabolic process (TAS); steroid metabolic process (TAS)
GO component: endoplasmic reticulum (IDA); endoplasmic reticulum membrane (TAS); integral component of membrane (IEA)
Domains: 3-oxo-5-alpha-steroid 4-dehydrogenase, C-terminal

The entry described above is SRD5A3, steroid 5 alpha-reductase 3 (Homo sapiens).